MNXR116050: methane hydroxylase

Reaction: NAD(P) + methanol + H2O = NAD(P)H + O2 + methane
Not balanced or not checked.
EC numbers: 1.14.13.25 (methane monooxygenase (soluble))

The same reaction in each source database:
- MetaCyc METHANE-MONOOXYGENASE-RXN: methane + NAD(P)H + dioxygen + H+ => methanol + NAD(P)+ + H2O
- ModelSEED rxn20189 (methane hydroxylase; METHANE-MONOOXYGENASE-RXN.c; methane monooxygenase (soluble); methane,NAD(P)H:oxygen oxidoreductase (hydroxylating)): O2 + H+ + Methane + NADH-P-OR-NOP = H2O + Methanol + NAD-P-OR-NOP
